GNA14: pathway-derived functional interactions
Reactome functional interaction network. Organism: Homo sapiens.

GNA14 acts on [activation, catalysis] MAPK14.
GNA14 acts on [activation] ARF6, MAPK8, PLCG1, TRPC6.
GNA14 acts on [catalysis, same complex, shared input] GNB1, GNG2.
GNA14 acts on and is acted on by [activation, catalysis, same complex, shared input] PLCB1, PLCB2, PLCB3.
GNA14 acts on and is acted on by [catalysis, same complex, shared input] OPRM1, PDYN, PLCB4, POMC.
GNA14 acts on and is acted on by [catalysis, shared input] GNA11, GNA15, GNAQ.
GNA14 inhibits (-) [inhibition] ARR3, ARRB2.
GNA14 inhibits (-) and is acted on by [activation, inhibition] DNM1.
GNA14 inhibits and is inhibited by (-) [inhibition, same complex, shared input] TBXA2R.
GNA14 is acted on by [activation, catalysis, same complex, shared input] F2RL3.
GNA14 is acted on by [activation, same complex, shared input] F2R, LPAR2, LPAR3, RGS18, RGS19, RGS2, RGS3.
GNA14 is acted on by [activation] ESR1, ESR2, PRKACA.
GNA14 is acted on by [catalysis, same complex, shared input] CYSLTR1, CYSLTR2, F2RL2.
GNA14 is functionally linked, without direction, to [same complex, shared input] ADRA1A, ADRA1B, ADRA1D, AGT, AGTR1, ANXA1, APP, ARHGEF25, AVP, AVPR1A, AVPR1B, BDKRB1, BDKRB2, BTK, CASR, CCK, CCKAR, CCKBR, CCL23, CHRM1, CHRM3, CHRM5, EDN1, EDN2, EDN3, EDNRA, EDNRB, F2, F2RL1, FFAR1, FFAR2, FFAR3, FFAR4, FPR2, GAST, GCG, GCGR, GHRL, GHSR, GNB2, GNB3, GNB4, GNRH1, GNRH2, GNRHR, GNRHR2, GPR132, GPR143, GPR17, GPR39, GPR4, GPR65, GPR68, GPRC6A, GRK2, GRK5, GRM1, GRM5, GRP, GRPR, HCRT, HCRTR1, HCRTR2, HRH1, HTR2A, HTR2B, HTR2C, KALRN, KISS1, KISS1R, KNG1, LPAR1, LPAR4, LPAR5, LPAR6, LTB4R, LTB4R2, MCHR1, MCHR2, MLN, MLNR, MT-RNR2, NHERF1, NMB, NMBR, NMS, NMU, NMUR1, NMUR2, NPFF, NPFFR1, NPFFR2, NPS, NPSR1, NTS, NTSR1, NTSR2, OPN4, OXT, OXTR, P2RY1, P2RY10, P2RY11, P2RY2, P2RY6, PIK3CA, PIK3R1, PMCH, PROK1, PROK2, PROKR1, PROKR2, PTAFR, PTGER1, PTGFR, QRFP, QRFPR, RGS1, RGS13, RGS16, RGS17, RGS21, RGS4, RGS5, S1PR2, S1PR3, SAA1, TAC1, TAC3, TACR1, TACR2, TACR3, TRH, TRHR, TRIO, UTS2, UTS2B, UTS2R, XCL1, XCL2, XCR1.
GNA14 is functionally linked, without direction, to [same complex] GNB5, GNG10, GNG13, GNG3, GNG4, GNG5, GNG7, GNG8, GNGT1, GNGT2.
GNA14 is functionally linked, without direction, to [same reaction] RAC1.
GNA14 is functionally linked, without direction, to [shared input] CXCL8, CXCR1, CXCR2, PDCL.